Organism: Homo sapiens
Source: KEGG-PC, pathway

Members (10):
ALPI, DHFR, FPGS, GCH1, GGH, MOCS1, MOCS2, PTS, QDPR, SPR

Category: Folate biosynthesis